L-arginine biosynthesis in Clostridium botulinum (strain Kyoto / Type A2)

Class: Amino-acid biosynthesis

Regulator: Arginine repressor, gene argR (CLM_2095), UniProt C1FPA5
  Location: Cytoplasm
  Function: Regulates arginine biosynthesis genes.

Sub-pathway: carbamoyl phosphate from bicarbonate
Step 1 of 1: Carbamoyl phosphate synthase large chain, gene carB (CLM_2001), UniProt C1FNY3, EC 6.3.4.16, 6.3.5.5
  hydrogencarbonate + L-glutamine + 2 ATP + H2O = carbamoyl phosphate + L-glutamate + 2 ADP + phosphate + 2 H(+) [RHEA:18633]
  hydrogencarbonate + NH4(+) + 2 ATP = carbamoyl phosphate + 2 ADP + phosphate + 2 H(+) [RHEA:18029]
  Cofactors: Mg(2+), Mn(2+)
  Function: Large subunit of the glutamine-dependent carbamoyl phosphate synthetase (CPSase). CPSase catalyzes the formation of carbamoyl phosphate from the ammonia moiety of glutamine, carbonate, and phosphate donated by ATP, constituting the first step of 2 biosynthetic pathways, one leading to arginine and/or urea and the other to pyrimidine nucleotides. The large subunit (synthetase) binds the substrates ammonia (free or transferred from glutamine from the small subunit), hydrogencarbonate and ATP and carries out an ATP-coupled ligase reaction, activating hydrogencarbonate by forming carboxy phosphate which reacts with ammonia to form carbamoyl phosphate.
  Evidence for the pathway: by sequence model

Sub-pathway: L-arginine from L-ornithine and carbamoyl phosphate
Step 2 of 3: Argininosuccinate synthase, gene argG (CLM_3035), UniProt C1FU68, EC 6.3.4.5
  L-citrulline + L-aspartate + ATP = 2-(N(omega)-L-arginino)succinate + AMP + diphosphate + H(+) [RHEA:10932]
  Location: Cytoplasm
  Evidence for the pathway: by sequence model
Step 3 of 3: Argininosuccinate lyase, gene argH (CLM_3034), UniProt C1FU67, EC 4.3.2.1
  2-(N(omega)-L-arginino)succinate = fumarate + L-arginine [RHEA:24020]
  Location: Cytoplasm
  Evidence for the pathway: by sequence model
